Data on one enzyme class from the literature (BRENDA)
Reaction: (8R,9Z,12Z)-8-hydroperoxyoctadeca-9,12-dienoate = (5S,8R,9Z,12Z)-5,8-dihydroxyoctadeca-9,12-dienoate
Natural substrates and products in Aspergillus fumigatus: (8R,9Z,12Z)-8-hydroperoxy-10,12-octadecadienoate -> (7S,8S,9Z,12Z)-7,8-dihydroxyoctadeca-9,12-dienoate [Hoffmann 2010]
Substrates and products in Aspergillus fumigatus: (8R,9Z,12Z)-9-hydroperoxy-10,12-octadecadienoate -> (5S,8R,9Z,12Z)-5,8-dihydroxyoctadeca-9,12-dienoate [Hoffmann 2010]
KM in Aspergillus fumigatus: kinetic data of truncated enzymes [Hoffmann 2010]
Source tissue in Aspergillus fumigatus: mycelium [Hoffmann 2010]
Variants in Aspergillus fumigatus: C1006S (the hydroperoxide isomerase activity of 5,8-LDS mutant is abolished) [Hoffmann 2010]; replacements of Tyr and Cys in the conserved YRWH and FXXGPHXCLG sequences abolishes 8R-dioxygenase (8-DOX) and hydroperoxide isomerase activities, respectively. Val328 of 5,8-LDS does not influence the position of oxygenation [Hoffmann 2010]; Y374F (mutation in the conserved sequence YRWH results in loss of linoleate 8R-lipoxygenase activity, whereas the hydroperoxide isomerase activity is retained) [Hoffmann 2010]
Cloning in Aspergillus fumigatus: expression in Escherichia coli and in insect cells [Hoffmann 2010]
Natural substrates and products in Aspergillus clavatus: (8R,9Z,12Z)-8-hydroperoxy-9,12-octadecadienoate -> (5S,8R,9Z,12Z)-5,8-dihydroxy-9,12-octadecadienoate [Jernerén 2010]
Substrates and products in Aspergillus clavatus: (8R,9Z,12Z)-8-hydroperoxy-9,12-octadecadienoate -> (5S,8R,9Z,12Z)-5,8-dihydroxy-9,12-octadecadienoate (i.e. (9Z,12Z)-octadeca-9,12-dienoate. Mechanism of biosynthesis: the enzyme oxidizes linoleic acid to (8R)-hydroperoxylinoleic acid and to (5S,8R)-dihydroxylinoleic acids as major products. This occurs by abstraction of the pro-S hydrogen at C-8 and antarafacial dioxygenation at C-8 or at C-10 with double bond migration. (8R,9Z,12Z)-8-Hydroperoxy-9,12-octadecadienoate is then isomerized to (5S,8R,9Z,12Z)-5,8-dihydroperoxy-9,12-octadecadienoate by abstraction of the pro-S hydrogens at C-5 of (8R,9Z,12Z)-8-hydroperoxy-9,12-octadecadienoate, respectively, followed by suprafacial oxygenation) [Jernerén 2010]

Enzyme: EC 5.4.4.5: 9,12-octadecadienoate 8-hydroperoxide 8R-isomerase.
Class: Isomerases > Intramolecular transferases > Transferring hydroxy groups
Synonyms: 5,8-LDS, 5,8-linoleate diol synthase, 5,8-linoleate diol synthases, PpoA
Protein in Aspergillus fumigatus: C1KH66 [Hoffmann 2010]
Names used in Aspergillus fumigatus: 5,8-LDS (bifunctional enzyme) [Hoffmann 2010]; 5,8-linoleate diol synthase (bifunctional enzyme) [Hoffmann 2010]
Protein in Aspergillus clavatus: studied in [Jernerén 2010]
Names used in Aspergillus clavatus: 5,8-LDS [Jernerén 2010]; 5,8-linoleate diol synthase [Jernerén 2010]; PpoA [Jernerén 2010]

References:
[Hoffmann 2010] Hoffmann, I.; Jerneren, F.; Garscha, U.; Oliw, E.H. Expression of 5,8-LDS of Aspergillus fumigatus and its dioxygenase domain. A comparison with 7,8-LDS, 10-dioxygenase, and cyclooxygenase (2010), Arch. Biochem. Biophys., 506, 216-222.
[Jernerén 2010] Jernerén, F.; Garscha, U.; Hoffmann, I.; Hamberg, M.; Oliw, E.H. Reaction mechanism of 5,8-linoleate diol synthase, 10R-dioxygenase, and 8,11-hydroperoxide isomerase of Aspergillus clavatus (2010), Biochim. Biophys. Acta, 1801, 503-507.